# DUX4
Organism: Homo sapiens

Complexes listed under this subunit:
- DUX4 x2 [PDB; PDB:6a8r, PDB:6u82, PDB:5z2t, PDB:6dfy]